FMP46 (SGD:S000001757)
Organism: Saccharomyces cerevisiae S288C
Type: Gene Ontology causal activity model

Other statements:
- FMP46 (located in mitochondrion) [PMID 14562095]